sphinganine 1-phosphate + H2O = sphinganine + phosphate
Rhea reaction RHEA:27514

Left side:
- sphinganine 1-phosphate [sphinganine 1-phosphate(1−)]: CHEBI:57939; formula C18H39NO5P, charge -1; SMILES CCCCCCCCCCCCCCC[C@@H](O)[C@@H]([NH3+])COP(=O)([O-])[O-]
- H2O [water]: CHEBI:15377; formula H2O, charge 0; SMILES O
Right side:
- sphinganine [sphinganine(1+)]: CHEBI:57817; formula C18H40NO2, charge 1; SMILES CCCCCCCCCCCCCCC[C@@H](O)[C@@H]([NH3+])CO
- phosphate [hydrogenphosphate]: CHEBI:43474; formula HO4P, charge -2; SMILES O=P([O-])([O-])O
Reaction SMILES (left to right): CCCCCCCCCCCCCCC[C@@H](O)[C@@H]([NH3+])COP(=O)([O-])[O-].[H]O[H]>>CCCCCCCCCCCCCCC[C@@H](O)[C@@H]([NH3+])CO.O=P([O-])([O-])O
Status: approved, chemically balanced.
Gene Ontology function: GO:0070780 dihydrosphingosine-1-phosphate phosphatase activity
Cross-references: MetaCyc DHS-PHOSPHATASE-RXN; KEGG R06520
Specific form of: a sphingoid 1-phosphate + H2O = a sphingoid base + phosphate (RHEA:63952)

Enzymes curated in Swiss-Prot (7 proteins, 4 organisms):
- Homo sapiens (Human): SGPP2, Sphingosine-1-phosphate phosphatase 2 (Q8IWX5; physiological direction left-to-right; experimental; PMID:12411432); SGPP1, Sphingosine-1-phosphate phosphatase 1 (Q9BX95; physiological direction left-to-right; experimental; PMID:12815058)
- Mus musculus (Mouse): Sgpp2, Sphingosine-1-phosphate phosphatase 2 (Q810K3; physiological direction left-to-right; by similarity); Sgpp1, Sphingosine-1-phosphate phosphatase 1 (Q9JI99; physiological direction left-to-right; experimental; PMID:11756451, PMID:12411432)
- Saccharomyces cerevisiae (strain ATCC 204508 / S288c) (Baker's yeast): YSR3, Dihydrosphingosine 1-phosphate phosphatase YSR3 (P23501; physiological direction left-to-right; experimental; PMID:25345524); LCB3, Dihydrosphingosine 1-phosphate phosphatase LCB3 (P47013; physiological direction left-to-right; experimental; PMID:25345524, PMID:9353337)
- Rattus norvegicus (Rat): Sgpp1, Sphingosine-1-phosphate phosphatase 1 (Q99P55; physiological direction left-to-right; by similarity)

Literature: PMID:10563329, PMID:9353337, PMID:12815058, PMID:31916624, PMID:12411432, PMID:25345524
